A KEGG ortholog group

Diseases
* Congenital myopathy (H01810)

Functional classification
* KEGG Orthology (KO) > Brite Hierarchies > Protein families: genetic information processing > Chaperones and folding catalysts
* Chaperones and folding catalysts > Heat shock proteins > HSP40 / DNAJ

The ortholog described above: DnaJ homolog subfamily B member 4
KEGG ortholog K09510
Symbol: DNAJB4

Genes in model organisms
* Homo sapiens (human): DNAJB4
* Mus musculus (house mouse): Dnajb4
* Drosophila melanogaster (fruit fly): DnaJ-1, CG2887
* Saccharomyces cerevisiae (budding yeast): SIS1
* Arabidopsis thaliana (thale cress): AT1G10350, AT1G59725, AT2G20550, AT2G20560, AT3G08910, AT3G47940, AT4G28480, AT5G01390, AT5G25530
* Rattus norvegicus (rat): Dnajb4
* Danio rerio (zebrafish): dnajb4
* Schizosaccharomyces pombe (fission yeast): psi1
* Oryza sativa japonica (Japanese rice): 4326364, 4328175, 4329116, 4344726, 4345413, 9268635

References
* Tsai MF et al. A new tumor suppressor DnaJ-like heat shock protein, HLJ1, and survival of patients with non-small-cell lung carcinoma. J Natl Cancer Inst 98:825-38 (2006) doi:10.1093/jnci/djj229
